Reaction: (1S,2S)-1,2-dihydronaphthalene-1,2-diol + NADP(+) = H(+) + NADPH + naphthalene-1,2-diol
Mass and charge balanced.
Compounds:
- (1S,2S)-1,2-dihydronaphthalene-1,2-diol (MNXM13497; chebi:28809), C10H10O2, charge 0, SMILES O[C@H]1C=CC2=C(C=CC=C2)[C@@H]1O
- NADP(+) (MNXM5; chebi:58349), C21H25N7O17P3, charge -3, SMILES NC(=O)C1=CC=C[N+]([C@@H]2O[C@H](COP(=O)([O-])OP(=O)([O-])OC[C@H]3O[C@@H](N4C=NC5=C4N=CN=C5N)[C@H](OP(=O)([O-])[O-])[C@@H]3O)[C@@H](O)[C@H]2O)=C1
- H(+) (MNXM1; mnx:PROTON), H, charge 1, SMILES [H+]
- NADPH (MNXM738702; chebi:57783), C21H26N7O17P3, charge -4, SMILES NC(=O)C1=CN([C@@H]2O[C@H](COP(=O)([O-])OP(=O)([O-])OC[C@H]3O[C@@H](N4C=NC5=C4N=CN=C5N)[C@H](OP(=O)([O-])[O-])[C@@H]3O)[C@@H](O)[C@H]2O)C=CC1
- naphthalene-1,2-diol (MNXM842; chebi:17435), C10H8O2, charge 0, SMILES OC1=C(O)C2=CC=CC=C2C=C1

The same reaction in each source database:
- Rhea: (1S,2S)-1,2-dihydronaphthalene-1,2-diol + NADP(+) = naphthalene-1,2-diol + NADPH + H(+)
- SABIO-RK: NADP+ + (1S,2S)-1,2-Dihydroxynaphthalene-1,2-diol = H+ + NADPH + Naphthalene-1,2-diol
- ModelSEED: NADP + trans-1,2-Dihydronaphthalene-1,2-diol = NADPH + H+ + 1,2-Naphthalenediol

Names: 1,2-Dihydronaphthalene-1,2-diol dehydrogenase; R07015; trans-1,2-dihydrobenzene-1,2-diol dehydrogenase
EC numbers: 1.3.1.20 (trans-1,2-dihydrobenzene-1,2-diol dehydrogenase)
Source identifiers: Rhea 65228, SABIO-RK 12095, ModelSEED rxn15648
MetaNetX MNXR131074
